Relations of Homo sapiens RRAS2 in PhosphoSitePlus, through Pathway Commons

RRAS2 has its phosphorylation controlled by MAPK1 [PMID 18578522, 18669648, 18691976, 19369195, 19413330, 19664994 and 37 more]; MAPK3 [PMID 18578522, 18669648, 18691976, 19369195, 19413330, 19664994 and 37 more].